TREM2 molecular signaling in microglia, initiating phagocytosis and microglial survival or modulating proinflammatory response, is not well characterized so only validated components are displayed
Triggering receptor expressed on myeloid cells 2 (TREM2): a potential therapeutic target for Alzheimer disease?. Yuetiva Deming, et al. Expert Opin Ther Targets. 2018 Jul;22(7):587-598. PMC6295143, F2

TREM2 molecular signaling in microglia, initiating phagocytosis and microglial survival or modulating proinflammatory response, is not well characterized so only validated components are displayed. In vitro studies have suggested possible ligands for TREM2, which bind TREM2 to initiate signaling. TREM2 associates with DAP12, which is phosphorylated to activate signaling through recruitment of spleen tyrosine kinase (Syk). Syk activates the Ras/extracellular signal-regulated kinase (ERK)/protein kinase C (PKC) pathway to initiate phagocytosis. Microglial survival is initiated by the activation of the phosphatidylinositol-3-kinase (PI3K)/AKT/mammalian target of rapamycin complex 1 (mTORC1) pathway. TREM2 is thought to influence inflammatory response by inhibiting the c-Jun N-terminal kinase (JNK) pathway which can be activated when ligands like lipopolysaccharide (LPS) bind toll-like receptor-4 (TLR4), initiating the production of proinflammatory cytokines.

Candidate Homo sapiens genes, from OCR of the figure and alias matching: TREM2, TLR4, SYK
